Reaction: testosterone (MNXM1363892) + H(+) (MNXM1) + NADPH (MNXM738702) = 5beta-dihydrotestosterone (MNXM162808) + NADP(+) (MNXM5)
Mass and charge balanced.

The same reaction in each source database:
- KEGG: 5beta-Dihydrotestosterone + NADP+ <=> Testosterone + NADPH + H+
- MetaCyc: 5-beta-dihydrotestosterone + NADP+ <= testosterone + H+ + NADPH
- Rhea: 5beta-dihydrotestosterone + NADP(+) = testosterone + NADPH + H(+)
- SABIO-RK: H+ + NADPH + Testosterone = NADP+ + 5beta-Androstane-17beta-ol-3-one
- ModelSEED: NADP + 5beta-Dihydrotestosterone = NADPH + H+ + Testosterone

Names: 5beta-dihydrotestosterone:NADP+ 4,5-oxidoreductase; R02498; Delta(4)-3-oxosteroid 5beta-reductase
EC numbers: 1.1.1; 1.3.1.3 (Delta(4)-3-oxosteroid 5beta-reductase)
Source identifiers: KEGG R02498, MetaCyc RXN-23675, Rhea 46636, SABIO-RK 10859, ModelSEED rxn14291
MetaNetX MNXR147676
